Pathway figure: TIR and NFKB signaling pathways
Paper: Infectious Diseases in Patients with IRAK-4, MyD88, NEMO, or IκBα Deficiency. Capucine Picard, et al. Clin Microbiol Rev. 2011 Jul;24(3):490-497. PMC3131061, F1
Candidate Homo sapiens genes, from OCR of the figure and alias matching: BCR, EDAR, TLR3, IRAK4, IRAK1, TRAF6, MYD88

Caption: TIR and NF-κB signaling pathways. Immune receptor signaling pathways leading to NF-κB activation can be grouped into four categories on the basis of the surface receptors involved: members of the TIR superfamily (IL-1Rs/TLRs), antigen receptors (TCR and BCR), members of the TNF-R superfamily (TNF-Rs), and RANK, VEGFR3, and EDAR. The two proteins of the TIR signaling pathway (MyD88 and IRAK-4) and the two proteins of the NF-κB signaling pathway (NEMO and IκBα) responsible for primary immunodeficiencies are shown.
